Complex: GABA-A receptor, alpha-5/beta-3 complex
Organism: Homo sapiens
Complex Portal accession: CPX-8701
Also called: Gamma-aminobutyric acid (GABA-A) receptor; GABA-A alpha5/beta3 receptor; GABRA5/GABRB3 receptor; GABA-A (a5-b3) receptor
Assembly: Heteropentamer

Anion-selective, ligand-gated ion channel. GABA, the major inhibitory neurotransmitter in the vertebrate brain, mediates neuronal inhibition by binding to the GABA/benzodiazepine receptor and opening an integral chloride channel. Acts as the main driver of fast inhibitory neurotransmission in the nervous system. GABA-A receptor assemble in specific combinations of receptor subunits from a pool of nineteen in a cell-type specific manner, giving rise to receptors with distinct distributions and functions in both physiological and disease states. Predominantly expressed in the cerebral cortex, the GABA-A, alpha-5 receptor subtypes constitute less than 5% of the entire receptor population but up to 25% of the receptor subtype are located in the crucial learning and memory-associated area of the brain; the hippocampus. Largely absent at GABAergic synapses, exhibit little synaptic phasic inhibition, but abundant in the dendritic regions of extrasynaptic sites, and mediate tonic inhibition with continuously occurring smaller amplitude. Their many allosteric sites, which bind compounds with anticonvulsant, anti-anxiety, analgesic, sedative and anaesthetic properties make GABA-A receptors attractive drug targets: 1) Positive allosteric modulation of GABA-A alpha-5 receptor subtypes can selectively decrease hippocampal activity and reverse psychosis-like physiological and behavioural changes in rats; may potentially help treat patients with post-traumatic stress disorder (PTSD) and comorbid psychosis; allopregnanolone (CHEBI:50169), a naturally occurring progesterone derivative, is a positive allosteric modulator referred to as brexanolone when used for the medical treatment of moderate to severe postpartum depression. 2) Negative-allosteric modulators for reducing their tonic inhibition have been shown to enhance learning and memory in neurological disorders such as schizophrenia, Down syndrome, and autism with a possible alternative benzodiazepine binding site.

Properties: GABA-A receptor, alpha-5/beta-3 (a5b3) represents the simplest heteropentameric form with a single GABA-A binding site, existing in a stoichiometry of one alpha-5 and four beta-3 subunits. GABA binding occurs at the canonical ligand-binding “aromatic cage” at the beta-3(+)/alpha-5(-) interface, where the receptor adopts a conductive, open channel conformation with a quaternary activation mechanism arising from rigid-body movements between the extracellular and transmembrane domains.

Gene Ontology: GABA-A receptor complex (GO:1902711); GABA-A receptor activity (GO:0004890); chloride channel activity (GO:0005254); gamma-aminobutyric acid signaling pathway (GO:0007214); neurotransmitter receptor activity (GO:0030594)

Components:
1. GABRB3 (Gamma-aminobutyric acid receptor subunit beta-3, UniProt P28472), 4 copies
2. GABRA5 (Gamma-aminobutyric acid receptor subunit alpha-5, UniProt P31644), 1 copy

Ligands: Gamma-aminobutyric acid (CHEBI:16865); Benzodiazepines (CHEBI:22720); ineffective without the presence of GABA.; Allopregnanolone (CHEBI:50169)
Disease: Implicated in a variety of neurological and neuropsychiatric disorders resulting from the dysregulation of GABAergic synapses, including autism, Down syndrome, schizophrenia [MONDO:0005090], stress and mood disorders. Increased activation of GABA-A alpha-5 receptor subtypes hinders learning and memory.
Rhea reactions: RHEA:29823
PDB structures: 6A96
EMDB maps: EMD-6998
Evidence: physical interaction evidence used in manual assertion (ECO:0000353); intact:EBI-48446420
References: PMID 28232865, PMID 30607899, PMID 30140029, PMID 28991263